# Hydroxysenkirkine
KEGG compound C19435

[Properties]
* Formula: C19H28NO7
* Exact mass: 382.1866
* Mol weight: 382.43

[Cross-references]
* CAS: 26782-43-4
* PubChem: 124490107
* ChEBI: 82476
